Organism: Saccharomyces cerevisiae S288C
EC: 1.13.12.16
General function: Involved in nitronate monooxygenase activity
Specific function: Catalyzes the oxidation of alkyl nitronates to produce the corresponding carbonyl compounds and nitrites

## Pathways
Nitrogen metabolism (PW002504); Nitrogen metabolism (ec00910)

## Metabolites
Acetaldehyde; Flavin Mononucleotide; Nitrite; Ethylnitronate; FMNH2

## Gene Ontology
Function: monooxygenase activity; oxidoreductase activity, acting on single donors with incorporation of molecular oxygen, incorporation of one atom of oxygen (internal monooxygenases or internal mixed function oxidases); nitronate monooxygenase activity; catalytic activity; oxidoreductase activity
Process: metabolic process; oxidation reduction

## References
PMID 8641269, PMID 14562106

Protein: Putative nitronate monooxygenase (YJR149W, UniProt P47177); also called Nitroalkane oxidase